Organism: Halothermothrix orenii (strain H 168 / OCM 544 / DSM 9562)

Sub-pathway: sn-glycerol 3-phosphate from glycerol
Step 1 of 1: Glycerol kinase, gene glpK (Hore_08090), UniProt B8CW97, EC 2.7.1.30
  glycerol + ATP = sn-glycerol 3-phosphate + ADP + H(+) [RHEA:21644]
  Regulation: Activated by phosphorylation and inhibited by fructose 1,6-bisphosphate (FBP).
  Function: Key enzyme in the regulation of glycerol uptake and metabolism. Catalyzes the phosphorylation of glycerol to yield sn-glycerol 3-phosphate.
  Evidence for the pathway: by sequence model

Pathway: glycerol degradation via glycerol kinase pathway (polyol metabolism) in Halothermothrix orenii (strain H 168 / OCM 544 / DSM 9562).
